Candidate Homo sapiens genes, from OCR of the figure and alias matching: SRC, SMAD3, SMAD2, SMAD4, IGF1R, CTNNB1, STAT3, VHL, IGFBP2, IGFBP5, IGFBP6, ICAM1

Caption: IGFBPs’ role in vascular homeostasis and cardiovascular disease. (A) Angiogenesis—IGFBP-2 is pro-angiogenic and promotes VEGF transcription. IGFBP-4, 5, and 6 inhibit angiogenesis; however, IGFBP-4 promotes VEGF-mediated angiogenesis in myocardial infarction. IGFBP-3 and 5 inhibit VEGF signaling. IGFBP-7 binds to Activin A and inhibits angiogenesis. (B) Vasodilatation—IGFBP-3 contributes to the secretion of nitric oxide by binding to the scavenger receptor class B, type 1, thereby regulating vascular tone. (C) Cell differentiation—IGFBP-4 enhances cell differentiation by inhibiting β-catenin signaling. (D) Hypoxia—IGFBP-2 binds to IGF-1R and promotes HIF-1α transcription. HIF-1α regulates the expression of IGFBP-1, 2 and 6. IGBP-7 inhibits FOXO3a expression via the PI3K/AKT pathway, inducing senescence. (E) Apoptosis—IGFBP-1 is upregulated by HIF-1α, which in turn contributes to their apoptosis. IGFBP-3 is involved in ICAM1 suppression, preventing monocyte adhesion and limiting endothelial apoptosis. IGFBP-6 increases monocyte adhesion and apoptosis. (F) Inflammation—IGFBP-6 is pro-inflammatory. Via the JNK and NF-kB signaling, it is known to increase inflammation in the endothelial cells. Note: dashed lines represent signaling interactions. Arrows mean positive regulation and blunt arrows mean inhibition. STAT3 = Signal Transducer and Activator of Transcription 3; FOXO3a = Forkhead box O3; SMAD2/3 = Mothers Against Decapentaplegic Homolog 2/3; IGF-1R = Insulin-Like Growth Factor 1 Receptor; HIF-1α = Hypoxia-Inducible Factor 1-alpha; JNK = c-Jun NH-2 terminal kinase; MEKK = mitogen-activated protein kinase (MEK) kinase; VEGF = Vascular Endothelial Growth Factor; Sck = SH3 Domain-Containing Kinase-Binding Protein 1; VRAP = VEGF Receptor-Associated Protein; SRC = Sarcoma protein kinase; SR-B1 = scavenger receptor class B, type 1
Paper: Pathologic Signaling and Disease Implications of Insulin-like Growth Factor Binding Proteins in Cancer, Cardiovascular Disease, and Fibrosis. Zachary R. Sechrist, et al. Int J Mol Sci. 2025 Nov;26(21). PMC12607669, F2
Pathway figure: IGFBPs’ role in vascular homeostasis and cardiovascular disease
